Regulon: AT1G64620 regulon
Species: Arabidopsis thaliana
Database: AGRIS AtRegNet
Regulator gene: Dof-type zinc finger DNA-binding family protein

Targets (3):
- REV (AT5G60690), Homeobox-leucine zipper family protein / lipid-binding START domain-containing protein: direct, Taylor-Teeples et al. 2014, PMID 25533953
- PHB (AT2G34710), Homeobox-leucine zipper family protein / lipid-binding START domain-containing protein: direct, Taylor-Teeples et al. 2014, PMID 25533953
- AT4G27435, fiber (DUF1218): direct, Taylor-Teeples et al. 2014, PMID 25533953
